RPSA: innate immunity interactions
Curated in InnateDB. Organism: Homo sapiens.

- IL7R interacts with RPSA (physical association). anti bait coimmunoprecipitation, CD4-positive helper T cell, PMID 20167604
- RPSA interacts with RPS21 (physical association). two hybrid, PMID 10079194